7,13-bis(4-nitrobenzyl)-1,4,10-trioxa-7,13-diazacyclopentadecane
Aedes aegypti, Comparative Toxicogenomics Database, MeSH C544855

7,13-bis(4-nitrobenzyl)-1,4,10-trioxa-7,13-diazacyclopentadecane results in decreased activity of protein:
- IRK1 (PMID 24959745)

Effects on cell and tissue processes:
- 7,13-bis(4-nitrobenzyl)-1,4,10-trioxa-7,13-diazacyclopentadecane results in decreased excretion (PMID 24959745)
- 7,13-bis(4-nitrobenzyl)-1,4,10-trioxa-7,13-diazacyclopentadecane results in decreased inward rectifier potassium channel activity, in HEK293 Cells (PMID 24959745)
- 7,13-bis(4-nitrobenzyl)-1,4,10-trioxa-7,13-diazacyclopentadecane results in decreased inward rectifier potassium channel activity, in Oocytes (PMID 24959745)
